keap1a (ZFIN:ZDB-GENE-030131-556)
GO-CAM causal activity model. Organism: Danio rerio.

Annotated activities:
- keap1a acts causally upstream of or within cellular response to xenobiotic stimulus [genetic interaction: PMID 19001094]
- keap1a acts causally upstream of or within cellular response to prostaglandin stimulus [genetic interaction: PMID 19001094]